# PAC1-PAC2 complex

Organism: Homo sapiens

## Subunits
Proteasome assembly chaperone 1 (PSMG1, UniProt O95456). Chaperone protein which promotes assembly of the 20S proteasome as part of a heterodimer with PSMG2. The PSMG1-PSMG2 heterodimer binds to the PSMA5 and PSMA7 proteasome subunits, promotes assembly of the proteasome alpha subunits into the heteroheptameric alpha ring and prevents alpha ring dimerization.
Proteasome assembly chaperone 2 (PSMG2, UniProt Q969U7). Chaperone protein which promotes assembly of the 20S proteasome as part of a heterodimer with PSMG1. The PSMG1-PSMG2 heterodimer binds to the PSMA5 and PSMA7 proteasome subunits, promotes assembly of the proteasome alpha subunits into the heteroheptameric alpha ring and prevents alpha ring dimerization.